Organism: Caenorhabditis briggsae

Member: Polyprenal reductase, gene CBG09584, UniProt A8X8R3, EC 1.3.1.94
  a di-trans,poly-cis-polyprenal + NADPH + H(+) => a di-trans,poly-cis-dolichal + NADP(+) [RHEA:80727]
  Location: Endoplasmic reticulum membrane; Multi-pass membrane protein
  Evidence for the pathway: by similarity
Member: Beta-1,3-galactosyltransferase bre-2, gene bre-2.1, UniProt A8Y3H3, EC 2.4.1.-
  Location: Golgi apparatus membrane; Single-pass type II membrane protein
  Function: Transfers N-acetylgalactosamine onto carbohydrate substrates. Involved in susceptibility to pore-forming crystal toxins in conjunction with bre-1, bre-3, bre-4, and bre-5. Involved in resistance to the nematotoxic C.cinerea galectin Cgl2.
  Evidence for the pathway: by similarity
Member: Beta-1,4-mannosyltransferase bre-3, gene bre-3, UniProt A8XAC4, EC 2.4.1.-
  Location: Cytoplasm
  Function: Glycosyltransferase with a proposed role in glycosphingolipid biosynthesis. Involved in susceptibility to pore-forming crystal toxins in conjunction with bre-1, bre-2 and bre-4. Involved in resistance to the nematotoxic C.cinerea galectin Cgl2. Has a role in determining brood size (By similarity).
Member: Beta-1,4-N-acetylgalactosaminyltransferase bre-4, gene bre-4, UniProt A8Y1P7, EC 2.4.1.244
  an N-acetyl-beta-D-glucosaminyl derivative + UDP-N-acetyl-alpha-D-galactosamine => an N-acetyl-beta-D-galactosaminyl-(1->4)-N-acetyl-beta-D-glucosaminyl derivative + UDP + H(+) [RHEA:20493]
  Cofactors: Mn(2+)
  Location: Membrane; Single-pass type II membrane protein
  Evidence for the pathway: by similarity
Member: Probable dolichol-phosphate mannosyltransferase subunit 3, gene dpm-3, UniProt A8WUS5
  Location: Endoplasmic reticulum membrane; Multi-pass membrane protein
  Function: Stabilizer subunit of the dolichol-phosphate-mannose synthase complex.
Member: Putative polypeptide N-acetylgalactosaminyltransferase 10, gene gly-10, UniProt A8Y236, EC 2.4.1.41
  L-seryl-[protein] + UDP-N-acetyl-alpha-D-galactosamine = a 3-O-[N-acetyl-alpha-D-galactosaminyl]-L-seryl-[protein] + UDP + H(+) [RHEA:23956]
  L-threonyl-[protein] + UDP-N-acetyl-alpha-D-galactosamine = a 3-O-[N-acetyl-alpha-D-galactosaminyl]-L-threonyl-[protein] + UDP + H(+) [RHEA:52424]
  Cofactors: Mn(2+)
  Location: Golgi apparatus membrane; Single-pass type II membrane protein
  Evidence for the pathway: by similarity
Member: Dolichyl-diphosphooligosaccharide--protein glycosyltransferase subunit TMEM258, gene tmem-258, UniProt Q60WL8
  Location: Membrane; Multi-pass membrane protein
  Function: Subunit of the oligosaccharyl transferase (OST) complex that catalyzes the initial transfer of a defined glycan (Glc(3)Man(9)GlcNAc(2) in eukaryotes) from the lipid carrier dolichol-pyrophosphate to an asparagine residue within an Asn-Xaa-Ser/Thr consensus motif in nascent polypeptide chains, the first step in protein N-glycosylation. N-glycosylation occurs cotranslationally and the complex associates with the Sec61 complex at the channel-forming translocon complex that mediates protein translocation across the endoplasmic reticulum (ER). All subunits are required for a maximal enzyme activity.
  Evidence for the pathway: by similarity

Pathway: protein glycosylation (protein modification) in Caenorhabditis briggsae.
